Complex: ARNT-EPAS1-IKBKG complex
Species: Homo sapiens
Database: CORUM
Description: During hypoxia HIF(alpha) proteins migrate into the nucleus and heterodimerize with the aryl hydrocarbon nuclear translocator ARNT (also called HIF-1(beta)).
Synonyms: NEMO-HIF2(alpha)-ARNT complex
Functions: regulation of DNA-templated transcription; canonical NF-kappaB signal transduction; regulation of RNA biosynthetic process
Purification: anti tag coimmunoprecipitation
Reference: PMID 15653678

Subunits (3):
- ARNT (aryl hydrocarbon receptor nuclear translocator): Aryl hydrocarbon receptor nuclear translocator
- EPAS1 (endothelial PAS domain protein 1): Endothelial PAS domain-containing protein 1
- IKBKG (inhibitor of nuclear factor kappa B kinase regulatory subunit gamma): NF-kappa-B essential modulator
